DEFB105B (Homo sapiens): relations recorded in Comparative Toxicogenomics Database

DEFB105B is affected by aflatoxin B1 [PMID 27153756]; propanal [PMID 26079696].